A drug

[Properties]
Formula: C8H10N4O2. C7H5O2. Na
Exact mass: 338.0991
Mol weight: 338.29
Component: Sodium benzoate, Anhydrous caffeine

[Efficacy]
Stimulant (central)

The drug described above: Caffeine and sodium benzoate (JP19)
KEGG drug D02409
Also called: Sodium caffeine benzoate; Annaca (TN)

[Classification]
Anatomical Therapeutic Chemical (ATC) classification > V VARIOUS > V04 DIAGNOSTIC AGENTS > V04C OTHER DIAGNOSTIC AGENTS > V04CG Tests for gastric secretion > V04CG30 Caffeine and sodium benzoate
Therapeutic category of drugs in Japan > 2  Agents affecting individual organs > 21  Cardiovascular agents > 211  Cardiotonics > 2115  Caffeines
Risk category of Japanese OTC drugs > Third-class OTC drugs > Inorganic and organic chemicals > Caffeine and sodium benzoate
Drugs listed in the Japanese Pharmacopoeia > Chemicals

[Comment]
Xanthine derivative
Same as: C13403
Therapeutic category: 2115
ATC code: V04CG30
Product: D02409<JP>

[Cross-references]
CAS: 8000-95-1
PubChem: 7849467
ChEBI: 32140
LigandBox: D02409
